EC 2.2.1.8: fluorothreonine transaldolase

Class: Transferases (EC 2.-.-.-) > Transferring aldehyde or ketonic groups (EC 2.2.-.-) > Transketolases and transaldolases (EC 2.2.1.-)
Reaction catalysed:
- fluoroacetaldehyde + L-threonine = 4-fluoro-L-threonine + acetaldehyde
Rhea reactions: fluoroacetaldehyde + L-threonine = 4-fluoro-L-threonine + acetaldehyde (RHEA:11748)
Comments:
- Can also convert chloroacetaldehyde into 4-chloro-L-threonine.
- Unlike EC 2.1.2.1 does not use glycine as a substrate.
Cofactors recorded on its proteins: pyridoxal 5'-phosphate (1)

Swiss-Prot proteins (1 in 1 organisms):
- Streptantibioticus cattleyicolor (Streptomyces cattleya): B6VP39
